MNXR178766: TRANS-RXNAVI-26433.ce.brachyexp.CPD-9004_CPD-9004

Reaction: beta-D-apiofuranosyl-(1->6)-D-glucose (MNXM1106905) [side 1] = beta-D-apiofuranosyl-(1->6)-D-glucose (MNXM1106905) [side 2]
Mass and charge balanced. Transport between compartments.
Compounds:
- beta-D-apiofuranosyl-(1->6)-D-glucose (MNXM1106905; metacycM:CPD-9004), C11H20O10, charge 0, SMILES OC[C@@]1(O)CO[C@@H](OC[C@H]2O[C@@H](O)[C@H](O)[C@@H](O)[C@@H]2O)[C@@H]1O

The same reaction in each source database:
- ModelSEED rxn29434 (TRANS-RXNAVI-26433.ce.brachyexp.CPD-9004_CPD-9004): beta-D-apiofuranosyl-(1->6)-D-glucose [outside] = beta-D-apiofuranosyl-(1->6)-D-glucose [inside]
